Erc1 (MGI:MGI:2151013)
Organism: Mus musculus
Type: Gene Ontology causal activity model

Annotated activities:
- Erc1 acts causally upstream of or within retrograde transport, endosome to Golgi [PMID 11929610]
- Erc1 has protein binding; input Rab6a [PMID 11929610]
- Erc1 has small GTPase binding [PMID 11929610]
Other statements:
- Erc1 (located in cytoplasm) [PMID 11929610]
- Erc1 (located in synapse) [PMID 23791195]